Caption: Molecular components of sugar signaling networks and their involvement in shoot growth. CKs, auxins and sugars function as long-distance signals. When photosynthesis takes place, sugars content increase in shoot and low sugars in roots implies that GAs are transported from the roots to the shoots and send sugars to the low sugar roots. Sucrose availability (high metabolic status) shows a good correlation with the level of plant T6P, which acts as an inhibitor of SnRK1. The active TOR kinase is important for C/S1-group bZIP protein synthesis and enhances translation and growth. Sucrose down-regulates the expression of C/S1-group bZIP at the translation level and the C/S1-bZIP transcription factor network is involved in the regulation of SnRK1 target genes (). The repression of ribosomal protein gene expression by SnRK1 () inhibits translation. Sucrose effects on auxin levels are more pronounced in roots than in shoots, suggesting sugars may impact auxin transport and/or conjugation pathways as well. DELLA and PIF proteins are good candidates for molecular hubs operating at the crossroads of many pathways (). There are NO and GA antagonist functions in the control of light-regulated photomorphogenesis through the balance between DELLAs and PIFs (). ERF1 has been suggested to function in light-regulated control of hypocotyl elongation, in a different way to the Cys-Arg/N-end rule pathway ().
Paper: Control of Seed Germination and Plant Development by Carbon and Nitrogen Availability. Daniel Osuna, et al. Front Plant Sci. 2015;6:1023. PMC4649081, F3
Pathway figure: Molecular components of sugar signaling networks and their involvement in shoot growth
